Reaction: PMF [side 1] + Lysyl-Glutaminyl-Phenylalanine [side 1] = PMF [side 2] + Lysyl-Glutaminyl-Phenylalanine [side 2]
Mass and charge balanced. Transport between compartments.
Compounds:
- PMF (MNXM01; mnx:PMF), H, charge 1, SMILES [H+]
- Lysyl-Glutaminyl-Phenylalanine (MNXM744783; biggM:lysglnphe), C20H32N5O5, charge 1, SMILES NC(=O)CC[C@H](NC(=O)[C@H](N)CCCC[NH3+])C(=O)N[C@H](CC1=CC=CC=C1)C(=O)O

The same reaction in each source database:
- BiGG: H+ [cytosol] + Lysyl-Glutaminyl-Phenylalanine [cytosol] = H+ [extracellular] + Lysyl-Glutaminyl-Phenylalanine [extracellular]

Names: Transport of LysGlnPhe, Extracellular

Source identifiers: BiGG LYSGLNPHEt
MetaNetX MNXR159491
